Probable diguanylate cyclase AdrA (adrA, b0385, UniProt P0AAP1); also called DGC

Organism: Escherichia coli K-12 MG1655
EC: 2.7.7.65
Location: Cell inner membrane; Multi-pass membrane protein (Potential)
General function: Signal transduction mechanisms
Specific function: A probable diguanylate cyclase. The last member of a cascade of expressed proteins, its expression requires YdaM. AdrA production induces biosynthesis of cellulose in some E.coli isolates, but not in K12 strains. Cyclic-di-GMP is a second messenger which controls cell surface-associated traits in bacteria

Metabolites
Cyclic di-3',5'-guanylate; Guanosine triphosphate; Pyrophosphate

References
PMID 19707751, PMID 9278503, PMID 16513732, PMID 3533724, PMID 16738553, PMID 19332833, PMID 17010156, PMID 11260463